Compound: Lusitanicoside
KEGG compound C10474

Properties:
Formula: C21H30O10
Exact mass: 442.1839
Mol weight: 442.46

Cross-references:
CAS: 499-35-4
PubChem: 12657
ChEBI: 6575
KNApSAcK: C00002755
NIKKAJI: J2.773.258E
